Drug: Alectinib (USAN/INN)
KEGG drug D10542

Properties:
* Formula: C30H34N4O2
* Exact mass: 482.2682
* Mol weight: 482.62

Efficacy:
* Antineoplastic, Anaplastic lymphoma kinase (ALK) inhibitor

Targets:
* ALK (CD246)

Pathways of the targets:
* Pathways in cancer (hsa05200)
* Non-small cell lung cancer (hsa05223)

Metabolism:
* Enzyme: CYP3A4

Class:
* Antineoplastic
* DG01918  Tyrosine kinase inhibitor
* DG03136  ALK inhibitor
* Metabolizing enzyme substrate
* DG01633  CYP3A/CYP3A4 substrate
* DG02913  CYP3A4 substrate

Classification:
* Anatomical Therapeutic Chemical (ATC) classification > L ANTINEOPLASTIC AND IMMUNOMODULATING AGENTS > L01 ANTINEOPLASTIC AGENTS > L01E PROTEIN KINASE INHIBITORS > L01ED Anaplastic lymphoma kinase (ALK) inhibitors > L01ED03 Alectinib
* Drug groups > Antineoplastic > DG01918  Tyrosine kinase inhibitor > DG03136  ALK inhibitor > DG01625  Alectinib
* Drug groups > Metabolizing enzyme substrate > DG01633  CYP3A/CYP3A4 substrate > DG02913  CYP3A4 substrate > DG01625  Alectinib
* Target-based classification of drugs > Protein kinases > Receptor tyrosine kinases (RTK) > ALK family > ALK (CD246)
* Drug metabolizing enzymes and transporters [br08309.html] > Drug metabolizing enzymes

Comment:
* ATC code: L01ED03
* Chemical structure group: DG01625
* Product (DG01625): D10450<JP/US>

Cross-references:
* CAS: 1256580-46-7
* PubChem: 254741504
* PDB-CCD: EMH[PDBj]
